CHST15: pathway-derived functional interactions
Reactome functional interaction network. Organism: Homo sapiens.

CHST15 acts on [catalysis] BCAN, BGN, CSPG4, CSPG5, DCN, NCAN, VCAN.